RPL17: innate immunity interactions
Curated in InnateDB. Organism: Homo sapiens.

- RNF2 (RING1B) physically associates with RPL17 (physical association). anti bait coimmunoprecipitation, epithelial cell, prostate gland, PMID 24457600